Lead
Poecilia reticulata, Comparative Toxicogenomics Database, MeSH D007854

Lead results in increased activity of protein:
- MAO (PMID 18767136)
